EC 2.4.1.4: amylosucrase (BRENDA) (part 1 of 6)
Reaction: sucrose + [(1->4)-alpha-D-glucosyl]n = D-fructose + [(1->4)-alpha-D-glucosyl]n+1
Class: Transferases > Glycosyltransferases > Hexosyltransferases
Synonyms: AaAS, ACAS, AmAS, AMS, Amy-1, ASASE, BtAS, CcAS, DGAS, DRAS, DRpAS, glucosyltransferase, sucrose-1,4-alpha-glucan, MaAS, MFAS, More, NPAS, NsAS, sucrose-glucan glucosyltransferase, SyAS
KEGG pathways: Biosynthesis of secondary metabolites; Galactose metabolism; Starch and sucrose metabolism
MetaCyc pathways: sucrose degradation III (sucrose invertase); sucrose degradation V (sucrose alpha-glucosidase)

Protein in Neisseria polysaccharea: studied in [Remaud-Simeon 1995, De Montalk 1999, Potocki de Montalk 2000a, Potocki de Montalk 2000b, Mirza 2001, Albenne 2002, Jensen 2004, van der Veen 2004, Albenne 2004, Rolland-Sabate 2004, Albenne 2007, Wang 2011, Kim 2011a, Cambon 2014, Kim 2015]; ams (Q9ZEU2) [Skov 2001, Skov 2002, van der Veen 2006, Emond 2007, Guerin 2012, Daude 2013a, Kim 2014a, Overwin 2015, Huang 2014, Daude 2013b, Tian 2018, Verges 2017a, Zhang 2017, Seo 2020, Zhang 2016, Koh 2016, Verges 2017b]; recombinant [Potocki-Veronese 2005, Putaux 2006]; ams (Q9ZEU2) (strain ATCC 43768) [Schneider 2009, Jung 2009]; ams (Q9ZEU2) (gene npas) [Seo 2016]
Reaction and mechanism in Neisseria polysaccharea: sucrose + [(1->4)-alpha-D-glucosyl]n = D-fructose + [(1->4)-alpha-D-glucosyl]n+1 (alpha-retaining mechanism via a double-displacement similar to that described for alpha-amylases) [Albenne 2002]; sucrose + [(1->4)-alpha-D-glucosyl]n = D-fructose + [(1->4)-alpha-D-glucosyl]n+1 (in Neisseria polysaccharea NpAS key residues force the fructosyl moiety to bind in an open state with the O3' ideally positioned to explain the preferential formation of turanose by NpAS. Residues Glu328 and Asp286 of NpAS are the general acid/base and the nucleophile, respectively, involved in the formation of the beta-glucosyl intermediate occurring in the alpha-retaining mechanism) [Guerin 2012]
Natural substrates and products in Neisseria polysaccharea: sucrose + (1,4-alpha-D-glucosyl)n -> D-fructose + (1,4-alpha-D-glucosyl)n+1 (amylosucrase initializes polymer formation by releasing, through sucrose hydrolysis, a glucose molecule that is subsequently used as the first acceptor molecule. Maltooligosaccharides of increasing size are produced and successively elongated at their nonreducing ends until they reached a critical size and concentration, causing precipitation) [Albenne 2004]; the enzyme catalyzes the synthesis of a water-insoluble amylose-like polymer from sucrose, a readily available and low-cost agroresource [Emond 2007]; the enzyme catalyze the synthesis of an alpha-(1,4)-linked glucan polymer from sucrose instead of an expensive activated sugar, such as ADP- or UDP-glucose [Jung 2009]; sucrose + [(1->4)-alpha-D-glucosyl]n -> D-fructose + [(1->4)-alpha-D-glucosyl]n+1 (product: linear alpha-(1,4)-glucans) [Kim 2011a]; sucrose + [(1->4)-alpha-D-glucosyl]n -> D-fructose + [(1->4)-alpha-D-glucosyl]n+1 [Guerin 2012]; amylosucrase from Neisseria polysaccharea is a transglucosylase that synthesizes an insoluble amylose-like polymer from sole substrate sucrose, product isolation and analysis, overview [Cambon 2014]; sucrose + maltobiose -> D-fructose + maltotriose [Cambon 2014]; sucrose + maltopentaose -> D-fructose + maltohexaose [Cambon 2014]; sucrose + maltotetraose -> D-fructose + maltopentaose [Cambon 2014]; sucrose + maltotriose -> D-fructose + maltotetraose [Cambon 2014]; treatment of pre-gelatinized rice and barley starches with amylosucrase from Neisseria polysaccharea for resistant starch production. Analysis of reaction efficiency, resistant starch content, amylopectin branch-chain length distribution, solubility, welling power, pasting viscosity, and thermal transition properties, detailed overview [Kim 2015]; amylosucrase synthesizes alpha-1,4-glucans using sucrose as a sole substrate [Seo 2016]; amylosucrase (AS), a glucosyltransferase from Neiserria polysaccharea, produces an insoluble alpha-1,4-linked glucan polymer by consuming sucrose and releasing fructose. This reaction does not require a-D-glucosyl-nucleotide-diphosphate like ADP- or UDP-glucose, but rather uses the energy generated by splitting sucrose in order to synthesise the glucan polymer [Kim 2014a]; sucrose + phloretin -> D-fructose + phloretin glucoside A1 + phloretin glucoside A2 + phloretin glucoside A3 (the enzyme is a non-Leloir glycosyltransferase that catalyzes the stereospecific glucosylation of phloretin at the 4'-position. Phloretin and its glucosylation derivatives are cytotoic, overview; product: three major phloretin-dependent sugar-positive products are observed containing one to three Glc residues (Phlo-A1, -A2, -A3), identification by TLC and NMR spectrometry. In all three metabolites the first Glc, GlcA, is linked to the aglycone at C4') [Overwin 2015]
Natural substrates and products in Neisseria polysaccharea: the amylosucrase from Neisseria polysaccharea naturally catalyzes the synthesis of alpha-glucans from the widely available donor sucrose. NpAS is highly specific for its natural substrate and subsite -1 (according to GH nomenclature) plays a major role in the recognition of the sucrose glucosyl moiety through a highly efficient hydrogen bonding interaction network, subsite 21 is responsible for the high affinity for sucrose [Daude 2013b]; sucrose + [(1->4)-alpha-D-glucosyl]n -> D-fructose + [(1->4)-alpha-D-glucosyl]n+1 (the enzyme catalyzes the synthesis of alpha-1,4 glucans from sucrose. The product profile is quite polydisperse, ranging from soluble chains called maltooligosaccharides to high-molecular weight insoluble amylose) [Verges 2017a]
Substrates and products in Neisseria polysaccharea: sucrose + (1,4-alpha-D-glucosyl)n -> D-fructose + (1,4-alpha-D-glucosyl)n+1 (product: recombinant enzyme produces glucopolysaccharide mainly composed of alpha-(1-4) glucosidic linkages and a very low degree, i.e. less than 5%, of alpha-(1-6) branched linkages) [Remaud-Simeon 1995]; sucrose + maltopentaose -> D-fructose + maltohexaose + maltoheptaose [Remaud-Simeon 1995]; sucrose + (1,4-alpha-D-glucosyl)n -> D-fructose + (1,4-alpha-D-glucosyl)n+1 (product: recombinant enzyme linearly elongates some branched chains of glycogen to an average degree of polymerization of 75) [De Montalk 1999]; sucrose -> glucose + maltose + maltotriose + turanose + insoluble polymer (enzyme catalyzes both sucrose hydrolysis and oligosaccharide and polymer synthesis in the absence of an activator polymer; product: with 10 mM sucrose as the sole substrate, 30% glucose, 29% maltose, 18% maltotriose, 11% turanose and 12% insoluble polymer respectively) [Skov 2001]; sucrose -> ? [Albenne 2004]; sucrose + glycogen -> ? [Albenne 2004]; sucrose + maltoheptaose -> ? [Albenne 2004]; sucrose + carboxy methyl cellulose -> D-fructose + ? [Rolland-Sabate 2004]; sucrose + dextran T10 -> D-fructose + ? [Rolland-Sabate 2004]; sucrose + dextran T200 -> D-fructose + ? [Rolland-Sabate 2004]; sucrose + dextran T70 -> D-fructose + ? [Rolland-Sabate 2004]; sucrose + galactomannan -> D-fructose + ? [Rolland-Sabate 2004]; sucrose + glycogen -> D-fructose + ? [Rolland-Sabate 2004]; sucrose + laminarin -> D-fructose + ? [Rolland-Sabate 2004]; sucrose + linterised potato starch -> D-fructose + ? [Rolland-Sabate 2004]; sucrose + phytoglycogen -> D-fructose + ? [Rolland-Sabate 2004]; sucrose + pullulan -> D-fructose + ? [Rolland-Sabate 2004]; sucrose + waxy maize amylopectin -> D-fructose + ? [Rolland-Sabate 2004]; sucrose + waxy maize starch -> D-fructose + ? [Rolland-Sabate 2004]; the recombinant amylosucrase is used to glucosylate glycogen particles in vitro in the presence of sucrose as the glucosyl donor. The morphology and structure of the resulting insoluble products are shown to strongly depend on the initial sucrose/glycogen weight ratio. For the lower ratio (1.14), all glucose molecules produced from sucrose are transferred onto glycogen, yielding a slight elongation of the external chains and their organization into small crystallites at the surface of the glycogen particles. With a high initial sucrose/glycogen ratio (342), the external glycogen chains are extended by amylosucrase, yielding dendritic nanoparticles with a diameter 4-5 times that of the initial particle [Putaux 2006]
Substrates and products in Neisseria polysaccharea: sucrose + (1,4-alpha-D-glucosyl)n -> D-fructose + (1,4-alpha-D-glucosyl)n+1 (glycogen is the best D-glucosyl unit acceptor. Semiprocessive glycogen elongation mechanism can be proposed on the basis of modeling data) [Albenne 2007]; product patterns formed by wild-type enzyme and selected genetic variants in the presence of sucrose as the sole substrate, overview [Schneider 2009]; sucrose + salicin -> D-fructose + alpha-D-glucopyranosyl-(1,4)-salicin + alpha-D-glucopyranosyl-(1,4)-alpha-D-glucopyranosyl-(1,4)-salicin (synthesis of salicin glycosides with sucrose serving as the glucopyranosyl donor and salicin as the acceptor molecule; product: i.e. glucosyl salicin and maltosyl salicin, identification by NMR and TLC analysis) [Jung 2009]; synthesis of cycloamyloses from sucrose by dual enzyme treatment via combined reaction of amylosucrase and 4-alpha-glucanotransferase from Synechocystis sp., EC 2.4.1.25, overview [Kim 2011a]; sucrose + amylose -> D-fructose + [(1->4)-alpha-D-glucosyl]n+1 [Kim 2011a]; sucrose + maltose -> D-fructose + maltotriose [Kim 2011a]; sucrose + starch -> D-fructose + ? [Kim 2011a]; sucrose + [(1->4)-alpha-D-glucosyl]n -> D-fructose + [(1->4)-alpha-D-glucosyl]n+1 [Kim 2011a]; synthesis of sucrose isomers turanose and trehalulose from sucrose in the presence of fructose by NpAS, turanose binding site structure, overview [Guerin 2012]; analysis of enzyme substrate specificity, from 11 potential donors harboring selective derivatizations that are experimentally evaluated, only 4-nitrophenyl-alpha-D-glucopyranoside is used by the wild-type enzyme, and this underlines the high specificity of the -1 subsite of enzyme NpAS for glucosyl donor substrates. Acceptor substrate promiscuity is explored by screening 20 hydroxylated molecules, including D- and L-monosaccharides as well as polyols. With the exception of one compound, all are successfully glucosylated, and showig the tremendous plasticity of the +1 subsite of NpAS, which is responsible for acceptor recognition. Acceptor substrates are arabinose, galactose, altrose, fucose, xylose, allose, mannose, D-sorbitol, Darabitol, D-mannitol, xylitol, myo-inositol, and maltitol. Analysis of product structures and enzyme enantiopreference by in silico docking analyses. The enzyme is able to discriminate very similar molecules such as enantiomers. Arabinose and altrose are more efficiently glucosylated by NpAS in their L forms, whereas xylose is better recognized in its D form. Glucosylation of mannose, xylose, and galactose are less discriminant, while the enzyme isstrictly enantiospecific toward D-fucose [Daude 2013a]
Substrates and products in Neisseria polysaccharea: crystalline structures of waxy corn starch treated with the enzyme, detailed overview. The crystalline structures in the amylosucrase-modified starch are the result of the formation of intermolecular double helices among amylopectins with elongated external chains. The degree of mutual binding by hydrogen bonds between amylopectins is responsible for the amount of crystalline structure. When these bonds are strong and numerous, the chains associate as crystalline structures, resulting in high SDS and/or RS content. The internal structures of AS-modified starch are not significantly different from the control. This is a plausible explanation for the insignificant change in RS content of the AS-modified starches with the varying reaction times [Kim 2014a]; sucrose + phloretin -> D-fructose + phloretin glucoside 1 + phloretin glucoside 2 + phloretin glucoside 3 (the enzyme catalyzes the stereospecific glucosylation of phloretin at the 4'-position) [Overwin 2015]; hydrolysis of p-nitrophenyl-alpha-D-glucopyranoside is used for activity measurements. Substrate specificities of recombinant wild-type and mutant enzymes, overview [Daude 2013b]; n sucrose -> [(1->4)-alpha-D-glucosyl]n + n fructose (80.1% polymerization products, additionally ASase catalyzes reactions with 14.5% isomerization products and 5.4% hydrolysis products) [Tian 2018]; sucrose + [(1->4)-alpha-D-glucosyl]n -> D-fructose + [(1->4)-alpha-D-glucosyl]n+1 (mutant enzyme R226K/I228V/A289I/F290Y/E300I/V331T/Q437S/N439D/C445A only produces soluble oligosaccharides as no insoluble high molecular weight amylose is observed) [Verges 2017a]; sucrose + (+)-taxifolin -> D-fructose + (+)-taxifolin-4'-O-alpha-D-glucopyranoside [Seo 2020]; sucrose + (-)-epicatechin -> D-fructose + (-)-epicatechin-3'-O-alpha-D-glucopyranoside [Seo 2020]; sucrose + (-)-epicatechin-3'-O-alpha-D-glucopyranoside -> D-fructose + (-)-epicatechin-3'-O-alpha-D-maltoside [Seo 2020]; sucrose + aesculetin -> D-fructose + aesculetin 7-alpha-D-glucopyranoside [Seo 2020]; sucrose + aesculetin 7-alpha-D-glucopyranoside -> D-fructose + aesculetin 7-alpha-D-maltoside [Seo 2020]; sucrose + aesculetin 7-alpha-D-maltoside -> D-fructose + aesculetin 7-alpha-D-maltotrioside [Seo 2020]; sucrose + aesculin -> D-fructose + aesculin 4-alpha-glucoside [Seo 2020]; sucrose + aesculin 4-alpha-glucoside -> D-fructose + aesculin 4-alpha-maltoside [Seo 2020]; sucrose + alpha-D-glucopyranosyl-(1->4)-salicin -> D-fructose + alpha-D-glucopyranosyl-(1->4)-alpha-D-glucopyranosyl-(1->4)-salicin [Seo 2020]
Substrates and products in Neisseria polysaccharea: sucrose + daidzin -> D-fructose + daidzein diglucoside [Seo 2020]; sucrose + epicatechin-3'-O-alpha-D-maltoside -> D-fructose + (-)-epicatechin-3'-O-alpha-D-maltotrioside [Seo 2020]; sucrose + luteolin -> D-fructose + luteolin-4'-O-alpha-D-glucopyranoside [Seo 2020]; sucrose + phloretin -> D-fructose + phloretin-4'-O-alpha-D-glucopyranoside [Seo 2020]; sucrose + phloretin-4'-O-alpha-D-glucopyranoside -> D-fructose + phloretin-4'-O-alpha-D-maltoside [Seo 2020]; sucrose + phloretin-4'-O-alpha-D-maltoside -> D-fructose + phloretin-4'-O-alpha-D-maltotrioside [Seo 2020]; sucrose + salicin -> D-fructose + alpha-D-glucopyranosyl-(1->4)-salicin [Seo 2020]; sucrose + vanillin -> D-fructose + vanillin 4-alpha-D-glucopyranoside [Seo 2020]; sucrose + zingerone -> D-fructose + zingerone 4-alpha-D-glucopyranoside [Seo 2020]; sucrose + amylopectin -> ? (waxy corn starch selcted as acceptor. The chain length distribution of the elongated waxy corn starchs indicates that all of the branch chains of waxy corn starch are greatly elongated by amylosucrase before occurrence of starch precipitation. Afterwards, however, amylosucrase merely elongates the branch chains whose non-reducing ends are exposed on the surface of the precipitate) [Zhang 2016]; sucrose -> maltose + maltotriose + turanose + erlose (compared to the wild-type enzyme, and in agreement with their loss of polymerase activity, all three mutant enzymes incorporate higher amounts of glucosyl units in maltose (27.3% (mutant enzyme R226L/I228V/F229A/A289I/F290Y/E300I/V331T); 24.8% (mutant enzyme R226K/I228V/A289I/F290Y/E300I/V331T/G396S/T398V/Q437R/N439D), 15.3% (mutant enzyme R226K/I228V/A289I/F290Y/E300I/V331T/G396S/T398V/Q437S/N439D/C445R), versus 5.8% for wild-type enzyme) and in maltotriose (20.5% (mutant R226L/I228V/F229A/A289I/F290Y/E300I/V331T); 18.6% (mutant R226K/I228V/A289I/F290Y/E300I/V331T/G396S/T398V/Q437R/N439D), 23% (mutant enzyme R226K/I228V/A289I/F290Y/E300I/V331T/G396S/T398V/Q437S/N439D/C445R), versus 2.9% for wild-type enzyme). Compared to the others, the mutant enzyme R226K/I228V/A289I/F290Y/E300I/V331T/G396S/T398V/Q437S/N439D/C445R is more specialized in turanose production, incorporating nearly 46% of the glucosyl residues in turanose, versus only 19% for the wild-type enzyme. With mutants enzyme R226L/I228V/F229A/A289I/F290Y/E300I/V331T and mutant enzyme R226K/I228V/A289I/F290Y/E300I/V331T/G396S/T398V/Q437R/N439D, 20% and 23% glucosyl units are incorporated into erlose (alpha-D-glucopyranosyl-(1->4)-alpha-D-glucopyranosyl-(1->2)-beta-D-fructose), respectively. Much lower values are observed with mutant enzyme R226K/I228V/A289I/F290Y/E300I/V331T/G396S/T398V/Q437S/N439D/C445R (only 1.4%) and none for the wild-type enzyme. Panose (alpha-D-glucopyranosyl-(1->6)-alpha-D-glucopyranosyl-(1->4)-alpha-D-glucose) is mainly produced by mutants R226K/I228V/A289I/F290Y/E300I/V331T/G396S/T398V/Q437R/N439D and R226K/I228V/A289I/F290Y/E300I/V331T/G396S/T398V/Q437S/N439D/C445R, 13.9% and 8.5% of the glucosyl units incorporated into this trisaccharide, respectively. In comparison, the value goes down to 1.6% with mutant enzyme R226L/I228V/F229A/A289I/F290Y/E300I/V331T and it is not produced by the wild-type enzyme) [Verges 2017b]
Activators (+) in Neisseria polysaccharea: glycogen (activates recombinant enzyme) [Remaud-Simeon 1995]; maltooligosaccharides (activate recombinant enzyme) [Remaud-Simeon 1995]; starch (activates recombinant enzyme) [Remaud-Simeon 1995]; glycogen (initial sucrose consumption rate strongly increases with glycogen concentration, at 106 mM sucrose, addition of 30 g/l glycogen increases the initial rate 98fold) [Potocki de Montalk 2000b]; glycogen (activates) [Albenne 2007]
Inhibitors (-) in Neisseria polysaccharea: D-fructose (competitive inhibition) [Potocki de Montalk 2000a]
Ki in Neisseria polysaccharea: 14 mM for D-fructose [Potocki de Montalk 2000a]
KM in Neisseria polysaccharea: 1.9 mM for sucrose (initial sucrose concentration lower than 20 mM) [Potocki de Montalk 2000a]; 38.7 mM for sucrose (initial sucrose concentration higehr than 20 mM, sucrose hydrolysis) [Potocki de Montalk 2000a]; 50.2 mM for sucrose (initial sucrose concentration higher than 20 mM, sucrose consumption) [Potocki de Montalk 2000a]; 387 mM for sucrose (initial sucrose concentration higher than 20 mM, polymerization) [Potocki de Montalk 2000a]; 0.0123 mM for maltotriose (pH 7.0, 30°C, recombinant mutant R226N) [Cambon 2014]; 0.014 mM for maltobiose (pH 7.0, 30°C, recombinant mutant R226N) [Cambon 2014]; 0.024 mM for maltopentaose (pH 7.0, 30°C, recombinant mutant R226N) [Cambon 2014]; 0.026 mM for maltotetraose (pH 7.0, 30°C, recombinant mutant R226N) [Cambon 2014]; 11 mM for maltobiose (pH 7.0, 30°C, recombinant wild-type enzyme) [Cambon 2014]; 16 mM for maltotriose (pH 7.0, 30°C, recombinant wild-type enzyme) [Cambon 2014]; 30 mM for maltotetraose (pH 7.0, 30°C, recombinant wild-type enzyme) [Cambon 2014]; 61 mM for maltopentaose (pH 7.0, 30°C, recombinant wild-type enzyme) [Cambon 2014]; 50.2 mM for sucrose (30°C, pH 7.0, wild-type enzyme) [Verges 2017a, Verges 2017b]; 128.3 mM for sucrose (30°C, pH 7.0, mutant enzyme R226K/I228V/A289I/F290Y/E300I/V331T/Q437S/N439D/C445A) [Verges 2017a]; 78.43 mM for sucrose (30°C, pH 7.0, mutant enzyme R226K/I228V/A289I/F290Y/E300I/V331T/G396S/T398V/Q437S/N439D/C445R) [Verges 2017b]
kcat in Neisseria polysaccharea: 0.167 s-1 for sucrose (initial sucrose concentration lower than 20 mM, polymerization) [Potocki de Montalk 2000a]; 0.333 s-1 for sucrose (initial sucrose concentration lower than 20 mM, sucrose hydrolysis) [Potocki de Montalk 2000a]; 0.55 s-1 for sucrose (initial sucrose concentration lower than 20 mM, sucrose consumption) [Potocki de Montalk 2000a]; 0.55 s-1 for sucrose (initial sucrose concentration higher than 20 mM, sucrose hydrolysis) [Potocki de Montalk 2000a]; 1.28 s-1 for sucrose (initial sucrose concentration higher than 20 mM, sucrose consumption) [Potocki de Montalk 2000a]; 1.88 s-1 for sucrose (initial sucrose concentration higher than 20 mM, polymerization) [Potocki de Montalk 2000a]; 3.1 s-1 for maltobiose (pH 7.0, 30°C, recombinant wild-type enzyme) [Cambon 2014]; 3.1 s-1 for sucrose (with maltobiose, pH 7.0, 30°C, recombinant wild-type enzyme) [Cambon 2014]; 4.8 s-1 for maltotriose (pH 7.0, 30°C, recombinant wild-type enzyme) [Cambon 2014]; 4.8 s-1 for sucrose (with maltotriose, pH 7.0, 30°C, recombinant wild-type enzyme) [Cambon 2014]; 7.5 s-1 for maltotetraose (pH 7.0, 30°C, recombinant wild-type enzyme) [Cambon 2014]; 7.5 s-1 for sucrose (with maltotetraose, pH 7.0, 30°C, recombinant wild-type enzyme) [Cambon 2014]; 14 s-1 for maltobiose (pH 7.0, 30°C, recombinant mutant R226N) [Cambon 2014]; 14 s-1 for sucrose (with maltobiose, pH 7.0, 30°C, recombinant mutant R226N) [Cambon 2014]; 33 s-1 for maltotriose (pH 7.0, 30°C, recombinant mutant R226N) [Cambon 2014]; 33 s-1 for sucrose (with maltotriose, pH 7.0, 30°C, recombinant mutant R226N) [Cambon 2014]; 47 s-1 for maltopentaose (pH 7.0, 30°C, recombinant wild-type enzyme) [Cambon 2014]; 47 s-1 for sucrose (with maltopentaose, pH 7.0, 30°C, recombinant wild-type enzyme) [Cambon 2014]; 67 s-1 for maltotetraose (pH 7.0, 30°C, recombinant mutant R226N) [Cambon 2014]; 67 s-1 for sucrose (with maltotetraose, pH 7.0, 30°C, recombinant mutant R226N) [Cambon 2014]; 173 s-1 for maltopentaose (pH 7.0, 30°C, recombinant mutant R226N) [Cambon 2014]; 173 s-1 for sucrose (with maltopentaose, pH 7.0, 30°C, recombinant mutant R226N) [Cambon 2014]; 1.3 s-1 for sucrose (30°C, pH 7.0, wild-type enzyme) [Verges 2017a, Verges 2017b]; 1.61 s-1 for sucrose (30°C, pH 7.0, mutant enzyme R226K/I228V/A289I/F290Y/E300I/V331T/Q437S/N439D/C445A) [Verges 2017a]; 4.5 s-1 for sucrose (30°C, pH 7.0, mutant enzyme R226K/I228V/A289I/F290Y/E300I/V331T/G396S/T398V/Q437S/N439D/C445R) [Verges 2017b]
kcat/KM in Neisseria polysaccharea: 0.25 mM-1 s-1 for maltotetraose (pH 7.0, 30°C, recombinant wild-type enzyme) [Cambon 2014]; 0.28 mM-1 s-1 for maltobiose (pH 7.0, 30°C, recombinant wild-type enzyme) [Cambon 2014]; 0.3 mM-1 s-1 for maltotriose (pH 7.0, 30°C, recombinant wild-type enzyme) [Cambon 2014]; 0.77 mM-1 s-1 for maltopentaose (pH 7.0, 30°C, recombinant wild-type enzyme) [Cambon 2014]; 0.99 mM-1 s-1 for maltobiose (pH 7.0, 30°C, recombinant mutant R226N) [Cambon 2014]; 2.6 mM-1 s-1 for maltotetraose (pH 7.0, 30°C, recombinant mutant R226N) [Cambon 2014]; 2.7 mM-1 s-1 for maltotriose (pH 7.0, 30°C, recombinant mutant R226N) [Cambon 2014]; 7.2 mM-1 s-1 for maltopentaose (pH 7.0, 30°C, recombinant mutant R226N) [Cambon 2014]; 0.013 mM-1 s-1 for sucrose (30°C, pH 7.0, mutant enzyme R226K/I228V/A289I/F290Y/E300I/V331T/Q437S/N439D/C445A) [Verges 2017a]; 0.026 mM-1 s-1 for sucrose (30°C, pH 7.0, wild-type enzyme) [Verges 2017a, Verges 2017b]; 0.012 mM-1 s-1 for sucrose (30°C, pH 7.0, mutant enzyme R226K/I228V/A289I/F290Y/E300I/V331T/G396S/T398V/Q437R/N439D) [Verges 2017b]; 0.015 mM-1 s-1 for sucrose (30°C, pH 7.0, mutant enzyme R226L/I228V/F229A/A289I/F290Y/E300I/V331T) [Verges 2017b]; 0.058 mM-1 s-1 for sucrose (30°C, pH 7.0, mutant enzyme R226K/I228V/A289I/F290Y/E300I/V331T/G396S/T398V/Q437S/N439D/C445R) [Verges 2017b]
Specific activity in Neisseria polysaccharea: 9.57 µmol/min/mg (recombinant enzyme) [Remaud-Simeon 1995]
Function in Neisseria polysaccharea: evolution (the enzyme belongs to the glycohydrolase family 13, GH13) [Guerin 2012]; the catalytic domain A of NpAS adopts the typical (alpha/alpha)8-barrel of the GH family 13 [Guerin 2012]; physiological function (amylosucrases are sucrose-utilizing alpha-transglucosidases that naturally catalyze the synthesis of alpha-glucans, linked exclusively through alpha-1,4-linkages. Side products and in particular sucrose isomers such as turanose and trehalulose are also produced by these enzymes) [Guerin 2012]; evolution (the enzyme belongs to the GH13 family. Amylosucrases adopt a deep pocket topology of about 15 A with the catalytic triad located at the bottom) [Cambon 2014]; active site topology and structure coparisons, overview [Cambon 2014]; Arg226, was proposed from molecular modeling studies to play an important role in the formation of the active site topology and in the accessibility of ligands to the catalytic site [Cambon 2014]; evolution (amylosucrase from Neisseria polysaccharea is a transglucosidase from the GH13 family of glycoside-hydrolases. Natural molecular evolution has modeled a dense hydrogen bond network at subsite 21 responsible for the specific recognition of sucrose and conversely, it has loosened interactions at the subsite 11 creating a highly promiscuous subsite 11. The residues forming these subsites are considered to be likely involved in the activity as well as the overall stability of the enzyme) [Daude 2013b]; essential role of enzyme subsite -1 for protein fitness and robustness [Daude 2013b]
Variants in Neisseria polysaccharea: E328Q (no amylosucrase activity) [Skov 2002]; synthesis (potential use for the synthesis or the modification of polysaccharides is limited by its low catalytic efficiency on sucrose alone, its low stability, and its side reactions resulting in sucrose isomer formation. Development of a zero background expression cloning strategy for the generation of large variant libraries, a selection mechanism to discard inactive variants, and a screening method for identification of interesting clones) [van der Veen 2004]; D394A (23.5% of the wild-type activity, according to the initial rate of sucrose consumption, very poor ativation by glycogen) [Albenne 2004]; R226A (activated by the products it forms. The mutant yields twice as much insoluble glucan as the wild-type enzyme and leads to the production of lower quantities of by-products, mutant enzyme is strongly activated by glycogen) [Albenne 2004]; R415A (4.3% of the activity compared with the wild-type enzyme. No synthesis of any insoluble modified glycogen) [Albenne 2004]; R446A (15% of the wild-type activity, according to the initial rate of sucrose consumption, no synthesis of any insoluble modified glycogen) [Albenne 2004]; E227G (mutant enzyme is a highly efficient polymerase that produces a longer polymer than the wild-type enzyme. Decreased stability and the temperature optimum compared to wild-type enzyme) [van der Veen 2006]; N387D (60% increase in activity compared to wild-type enzyme, increased stability at 50°C) [van der Veen 2006]; random mutagenesis, high-throughput screening and isolation of amylosucrase variants displaying higher thermostability or increased resistance to organic solvents, overview [Emond 2007]; generation of amylosucrase variants that terminate catalysis of acceptor elongation at the di- or trisaccharide stage, product patterns formed by wild-type enzyme and selected genetic variants in the presence of sucrose as the sole substrate, overview [Schneider 2009]; non-covalent immobilization of the recombinant enzyme for use as biocatalyst, about 87% of enzyme activity and 96% of protein are recovered after immobilization, repeated catalysis with acceptable stability, significantly improved thermostability at 40°C compared to the native enzyme, and unaltered temperature and pH profiles, overview [Wang 2011]; E328Q (inactive mutant) [Guerin 2012]; E328Q (site-directed mutagenesis, inactive mutant) [Cambon 2014]; R226N (site-directed mutagenesis, compared to the wild-type enzyme, the mutant shows a 10fold enhancement in the catalytic efficiency and a nearly twofold higher production of an insoluble amylose-like polymer) [Cambon 2014]

References:
[Remaud-Simeon 1995] Remaud-Simeon, M.; Albaret, F.; Canard, B.; Varlet, I.; Colonna, P.; Willemot, R.M.; Monsan, P. Studies on a recombinant amylosucrase (1995), Prog. Biotechnol., 10, 313-320.
[De Montalk 1999] De Montalk, G.P.; Remaud-Simeon, M.; Willemot, R.M.; Planchot, V.; Monsan, P. Sequence analysis of the gene encoding amylosucrase from Neisseria polysaccharea and characterization of the recombinant enzyme (1999), J. Bacteriol., 181, 375-381.
[Potocki de Montalk 2000a] Potocki de Montalk, G.; Remaud-Simeon, M.; Willemot, R.M.; Sarcabal, P.; Planchot, V.; Monsan, P. Amylosucrase from Neisseria polysaccharea: novel catalytic properties (2000), FEBS Lett., 471, 219-223.
[Potocki de Montalk 2000b] Potocki de Montalk, G.; Remaud-Simeon, M.; Willemot, R.M.; Monsan, P. Characterization of the activator effect of glycogen on amylosucrase from Neisseria polysaccharea (2000), FEMS Microbiol. Lett., 186, 103-108.
[Skov 2001] Skov, L.K.; Mirza, O.; Henriksen, A.; de Montalk, G.P.; Remaud-Simeon, M.; Sarcabal, P.; Willemot, R.M.; Monsan, P.; Gajhede, M. Amylosucrase, a glucan-synthesizing enzyme from the alpha-amylase family (2001), J. Biol. Chem., 276, 25273-25278.
[Skov 2002] Skov, L.K.; Mirza, O.; Sprogoe, D.; Dar, I.; Remaud-Simeon, M.; Albenne, C.; Monsan, P.; Gajhede, M. Oligosaccharide and Sucrose Complexes of Amylosucrase (2002), J. Biol. Chem., 277, 47741-47747.
[Mirza 2001] Mirza, O.; Skov, L.K.; Remaud-Simeon, M.; Potocki de Montalk, G.; Albenne, C.; Monsan, P.; Gajhede, M. Crystal structures of amylosucrase from Neisseria polysaccharea in complex with D-glucose and the active site mutant Glu328Gln in complex with the natural substrate sucrose (2001), Biochemistry, 40, 9032-9039.
[Albenne 2002] Albenne, C.; Potocki De Montalk, G.; Monsan, P.; Skov, L.; Mirza, O.; Gajhede, M.; Remaud-Simeon, M. Site-directed mutagenesis of key amino acids in the active site of amylosucrase from Neisseria polysaccharea (2002), Biologia (Bratisl. ), 57, 119-128.
[Jensen 2004] Jensen, M.H.; Mirza, O.; Albenne, C.; Remaud-Simeon, M.; Monsan, P.; Gajhede, M.; Skov, L.K. Crystal structure of the covalent intermediate of amylosucrase from Neisseria polysaccharea (2004), Biochemistry, 43, 3104-3110.
[Potocki-Veronese 2005] Potocki-Veronese, G.; Putaux, J.L.; Dupeyre, D.; Albenne, C.; Remaud-Simeon, M.; Monsan, P.; Buleon, A. Amylose synthesized in vitro by amylosucrase: morphology, structure, and properties (2005), Biomacromolecules, 6, 1000-1011.
[van der Veen 2004] van der Veen, B.A.; Potocki-Veronese, G.; Albenne, C.; Joucla, G.; Monsan, P.; Remaud-Simeon, M. Combinatorial engineering to enhance amylosucrase performance: construction, selection, and screening of variant libraries for increased activity (2004), FEBS Lett., 560, 91-97.
[Albenne 2004] Albenne, C.; Skov, L.K.; Mirza, O.; Gajhede, M.; Feller, G.; D'Amico, S.; Andre, G.; Potocki-Veronese, G.; van der Veen, B.A.; Monsan, P.; Remaud-Simeon, M. Molecular basis of the amylose-like polymer formation catalyzed by Neisseria polysaccharea amylosucrase (2004), J. Biol. Chem., 279, 726-734.
[Rolland-Sabate 2004] Rolland-Sabate, A.; Colonna, P.; Potocki-Veronese, G.; Monsan, P.; Planchot, V. Elongation and insolubilisation of ?-glucans by the action of Neisseria polysaccharea amylosucrase. (2004), J. Cereal Sci., 40, 17-30.
[Putaux 2006] Putaux, J.L.; Potocki-Veronese, G.; Remaud-Simeon, M.; Buleon, A. alpha-D-Glucan-based dendritic nanoparticles prepared by in vitro enzymatic chain extension of glycogen (2006), Biomacromolecules, 7, 1720-1728.
[van der Veen 2006] van der Veen, B.A.; Skov, L.K.; Potocki-Veronese, G.; Gajhede, M.; Monsan, P.; Remaud-Simeon, M. Increased amylosucrase activity and specificity, and identification of regions important for activity, specificity and stability through molecular evolution (2006), FEBS J., 273, 673-681.
[Albenne 2007] Albenne, C.; Skov, L.K.; Tran, V.; Gajhede, M.; Monsan, P.; Remaud-Simeon, M.; Andre-Leroux, G. Towards the molecular understanding of glycogen elongation by amylosucrase (2007), Proteins, 66, 118-126.
[Emond 2007] Emond, S.; Potocki-Veronese, G.; Mondon, P.; Bouayadi, K.; Kharrat, H.; Monsan, P.; Remaud-Simeon, M. Optimized and automated protocols for high-throughput screening of amylosucrase libraries (2007), J. Biomol. Screen., 12, 715-723.
[Schneider 2009] Schneider, J.; Fricke, C.; Overwin, H.; Hofmann, B.; Hofer, B. Generation of amylosucrase variants that terminate catalysis of acceptor elongation at the di- or trisaccharide stage (2009), Appl. Environ. Microbiol., 75, 7453-7460.
[Jung 2009] Jung, J.H.; Seo, D.H.; Ha, S.J.; Song, M.C.; Cha, J.; Yoo, S.H.; Kim, T.J.; Baek, N.I.; Baik, M.Y.; Park, C.S. Enzymatic synthesis of salicin glycosides through transglycosylation catalyzed by amylosucrases from Deinococcus geothermalis and Neisseria polysaccharea (2009), Carbohydr. Res., 344, 1612-1619.
[Wang 2011] Wang, R.; Kim, J.H.; Kim, B.S.; Park, C.S.; Yoo, S.H. Preparation and characterization of non-covalently immobilized amylosucrase using a pH-dependent autoprecipitating carrier (2011), Biores. Technol., 102, 6370-6374.
[Kim 2011a] Kim, J.H.; Wang, R.; Lee, W.H.; Park, C.S.; Lee, S.; Yoo, S.H. One-pot synthesis of cycloamyloses from sucrose by dual enzyme treatment: combined reaction of amylosucrase and 4-alpha-glucanotransferase (2011), J. Agric. Food Chem., 59, 5044-5051.
[Guerin 2012] Guerin, F.; Barbe, S.; Pizzut-Serin, S.; Potocki-Veronese, G.; Guieysse, D.; Guillet, V.; Monsan, P.; Mourey, L.; Remaud-Simeon, M.; Andre, I.; Tranier, S. Structural investigation of the thermostability and product specificity of amylosucrase from the bacterium Deinococcus geothermalis (2012), J. Biol. Chem., 287, 6642-6654.
[Cambon 2014] Cambon, E.; Barbe, S.; Pizzut-Serin, S.; Remaud-Simeon, M.; Andre, I. Essential role of amino acid position 226 in oligosaccharide elongation by amylosucrase from Neisseria polysaccharea (2014), Biotechnol. Bioeng., 111, 1719-1728.
[Kim 2015] Kim, B.S.; Kim, H.S.; Yoo, S.H. Characterization of enzymatically modified rice and barley starches with amylosucrase at scale-up production (2015), Carbohydr. Polym., 125, 61-68.
[Daude 2013a] Daude, D.; Champion, E.; Morel, S.; Guieysse, D.; Remaud-Simeon, M.; Andre, I. Probing substrate promiscuity of amylosucrase from Neisseria polysaccharea (2013), ChemCatChem, 5, 2288-2295.
[Seo 2016] Seo, D.H.; Jung, J.H.; Jung, D.H.; Park, S.; Yoo, S.H.; Kim, Y.R.; Park, C.S. An unusual chimeric amylosucrase generated by domain-swapping mutagenesis (2016), Enzyme Microb. Technol., 86, 7-16.
[Kim 2014a] Kim, B.K.; Kim, H.I.; Moon, T.W.; Choi, S.J. Branch chain elongation by amylosucrase: production of waxy corn starch with a slow digestion property (2014), Food Chem., 152, 113-120.
[Overwin 2015] Overwin, H.; Wray, V.; Hofer, B. Biotransformation of phloretin by amylosucrase yields three novel dihydrochalcone glucosides (2015), J. Biotechnol., 211, 103-106.
[Huang 2014] Huang, X.F.; Nazarian-Firouzabadi, F.; Vincken, J.P.; Ji, Q.; Visser, R.G.; Trindade, L.M. Expression of an amylosucrase gene in potato results in larger starch granules with novel properties (2014), Planta, 240, 409-421.
[Daude 2013b] Daude, D.; Topham, C.M.; Remaud-Simeon, M.; Andre, I. Probing impact of active site residue mutations on stability and activity of Neisseria polysaccharea amylosucrase (2013), Protein Sci., 22, 1754-1765.
[Tian 2018] Tian, Y.; Xu, W.; Zhang, W.; Zhang, T.; Guang, C.; Mu, W. Amylosucrase as a transglucosylation tool From molecular features to bioengineering applications (2018), Biotechnol. Adv., 36, 1540-1552 .
[Verges 2017a] Verges, A.; Barbe, S.; Cambon, E.; Moulis, C.; Tranier, S.; Remaud-Simeon, M.; Andre, I. Engineering of anp efficient mutant of Neisseria polysaccharea amylosucrase for the synthesis of controlled size maltooligosaccharides (2017), Carbohydr. Polym., 173, 403-411 .
[Zhang 2017] Zhang, H.; Zhou, X.; He, J.; Wang, T.; Luo, X.; Wang, L.; Wang, R.; Chen, Z. Impact of amylosucrase modification on the structural and physicochemical properties of native and acid-thinned waxy corn starch (2017), Food Chem., 220, 413-419 .
[Seo 2020] Seo, D.H.; Yoo, S.H.; Choi, S.J.; Kim, Y.R.; Park, C.S. Versatile biotechnological applications of amylosucrase, a novel glucosyltransferase (2020), Food Sci. Biotechnol., 29, 1-16 .
[Zhang 2016] Zhang, H.; Zhou, X.; Wang, T.; Luo, X.; Wang, L.; Li, Y.; Wang, R.; Chen, Z. New insights into the action mode of amylosucrase on amylopectin (2016), Int. J. Biol. Macromol., 88, 380-384 .
[Koh 2016] Koh, D.W.; Park, M.O.; Choi, S.W.; Lee, B.H.; Yoo, S.H. Efficient biocatalytic production of cyclodextrins by combined action of amylosucrase and cyclodextrin glucanotransferase (2016), J. Agric. Food Chem., 64, 4371-4375 .
[Verges 2017b] Verges, A.; Cambon, E.; Barbe, S.; Moulis, C.; Remaud-Simeon, M.; Andre, I. Novel product specificity toward erlose and panose exhibited by multisite engineered mutants of amylosucrase (2017), Protein Sci., 26, 566-577 .